YtrA - Clostridia-1
Clostridia-1, RegPrecise 3

Biological process: Multidrug resistance; Multidrug efflux; Antibiotic resistance
Regulator family: GntR/Others
Regulator type: Transcription factor
Genomes: Clostridium beijerincki NCIMB 8052 (4 genes); Clostridium tetani E88 (5 genes); Clostridium novyi NT (5 genes); Clostridium botulinum A str. ATCC 3502 (4 genes); Clostridium butyricum 5521 (4 genes)
Most common sites: AAGTGTACTATATGAGCTAGTACACTT, AAGTGTACTAATAATAATAACACACAC, AAGTGTACTAGTTAAATTAATACACTT, AAGTGTATTAGGTGTAGTAGTACACTT, AGGTGTACTAGTTCAAATAGTACACCT

Regulated gene orthologs, most conserved first:
- ytrA (Transcriptional regulator, GntR family): 5 of 5 genomes (Cbei_1885, CTC01984, NT01CX_0244, CBO2790, CBY_1392)
- ytrB (ABC-type transport system, ATPase component): 5 of 5 genomes (Cbei_1886, CTC01985, NT01CX_0243, CBO2789, CBY_1393)
- ytrC (ABC-type transport system, permease component): 5 of 5 genomes (Cbei_1887, CTC01986, NT01CX_0242, CBO2788, CBY_1394)
- Cbei_1884 (hypothetical protein): 2 of 5 genomes (Cbei_1884, CBY_1391)
